1D-myo-inositol hexakisphosphate biosynthesis III (Spirodela polyrrhiza) (MetaCyc pathway; reactions matched in BKMS-react)

- inositol-3-phosphate synthase (EC 5.5.1.4) [Homo sapiens ISYNA1; Mus musculus Isyna1; Saccharomyces cerevisiae S288C INO1; Arabidopsis thaliana IPS1, IPS2, IPS3]: D-glucose 6-phosphate = 1D-myo-inositol 3-phosphate
   note: natural substrates
   ids: KEGG R07324; MetaCyc MYO-INOSITOL-1-PHOSPHATE-SYNTHASE-RXN; SABIO-RK 1181; BRENDA BR262
- inositol 3-kinase (EC 2.7.1.64) [Arabidopsis thaliana At5g58730]: ATP + myo-inositol = ADP + 1D-myo-inositol 3-phosphate
   note: also called "ATP:myo-inositol 1-phosphotransferase" on old nomenclature system of inositol numbering; natural substrates
   ids: KEGG R07279; MetaCyc MYO-INOSITOL-1-KINASE-RXN; BRENDA BR47388
- inositol-polyphosphate multikinase (EC 2.7.1.151) [Homo sapiens IPMK; Mus musculus Ipmk; Saccharomyces cerevisiae S288C ARG82; Arabidopsis thaliana IPK2a, IPK2b]; inositol-1,3,4-trisphosphate 5/6-kinase (EC 2.7.1.159) [Homo sapiens ITPK1; Mus musculus Itpk1; Arabidopsis thaliana ITPK1, ITPK2, ITPK3, ITPK4]; inositol-hexakisphosphate 5-kinase (EC 2.7.4.21) [Homo sapiens IP6K1, IP6K3; Mus musculus Ip6k1, Ip6k3; Saccharomyces cerevisiae S288C KCS1]; inositol-tetrakisphosphate 1-kinase (EC 2.7.1.134) [Homo sapiens ITPK1; Mus musculus Itpk1; Arabidopsis thaliana ITPK1, ITPK2, ITPK3]: ATP + 1D-myo-inositol 3,4,5,6-tetrakisphosphate = ADP + 1D-myo-inositol 1,3,4,5,6-pentakisphosphate
   note: This enzyme also phosphorylates Ins(1,4,5)P(3) to Ins(1,3,4,5)P(4), Ins(1,3,4,5)P(4) to Ins(1,3,4,5,6)P(5), and Ins(1,3,4,5,6)P(4) to Ins(PP)P(4), isomer unknown.  The enzyme from the plant Arabidopsis thaliana can also phosphorylate Ins(1,3,4,6)P(4) and Ins(1,2,3,4,6)P(5) at the D-5-position to produce 1,3,4,5,6-pentakisphosphate and inositol hexakisphosphate (InsP(6)), respectively.  Yeast produce InsP(6) from Ins(1,4,5)P(3) by the actions of this enzyme and EC 2.7.1.158.; natural substrates
   ids: KEGG R03479,R05801; MetaCyc 2.7.1.134-RXN,RXN-7162; SABIO-RK 3273,5392; BRENDA BR47746,BR48647
- inositol-pentakisphosphate 2-kinase (EC 2.7.1.158) [Homo sapiens IPPK; Mus musculus Ippk; Saccharomyces cerevisiae S288C IPK1; Arabidopsis thaliana IPK1]; no enzyme assigned: ATP + 1D-myo-inositol 1,4,6-trisphosphate = ADP + 1D-myo-inositol 1,4,5,6-tetrakisphosphate
   note: natural substrates
   ids: MetaCyc RXN-7204; BRENDA BS379217
- no enzyme assigned: 1D-myo-inositol 3-monophosphate + ATP = H+ + D-myo-inositol (3,4)-bisphosphate + ADP
   note: natural substrates
   ids: MetaCyc RXN-7202
- inositol-polyphosphate multikinase (EC 2.7.1.151) [Homo sapiens IPMK; Mus musculus Ipmk; Saccharomyces cerevisiae S288C ARG82; Arabidopsis thaliana IPK2a, IPK2b]; inositol-pentakisphosphate 2-kinase (EC 2.7.1.158) [Homo sapiens IPPK; Mus musculus Ippk; Saccharomyces cerevisiae S288C IPK1; Arabidopsis thaliana IPK1]: ATP + 1D-myo-inositol 1,3,4,5,6-pentakisphosphate = ADP + 1D-myo-inositol hexakisphosphate
   note: natural substrates
   ids: KEGG R05202; MetaCyc RXN-7163; SABIO-RK 4813; BRENDA BR48674
- no enzyme assigned: D-myo-inositol (3,4)-bisphosphate + ATP = H+ + D-myo-inositol (3,4,6)-trisphosphate + ADP
   note: natural substrates
   ids: MetaCyc RXN-7203
Gene names in square brackets are Swiss-Prot proteins with that EC number.